# References for The Tube-forming Protein in the Mycobacterial Envelop (TiME) Family (TC 1.B.102)

Cai, X., L. Liu, C. Qiu, C. Wen, Y. He, Y. Cui, S. Li, X. Zhang, L. Zhang, C. Tian, L. Bi, Z.H. Zhou, and W. Gong. (2021). Identification and architecture of a putative secretion tube across mycobacterial outer envelope. Sci Adv 7:.
Liu, L., C. Wen, X. Cai, and W. Gong. (2024). A Novel Bi-Directional Channel for Nutrient Uptake across Mycobacterial Outer Envelope. Microorganisms 12:.